Reaction: NADH + H+ + O2 + Ethylbenzene <-> NAD+ + cis-1,2-Dihydro-3-ethylcatechol (SABIO-RK)